inhibin, beta A (INHBA / activin AB alpha polypeptide)
Organism: Homo sapiens

Receptors in cell-cell communication lists:
- ACVR 1/1B/2/2B: listed by Kirouac 2010